Ortholog: terminal uridylyltransferase
KEGG ortholog K13291
Symbol: TUT
EC: 2.7.7.52

## Functional classification
KEGG Orthology (KO) > Not Included in Pathway or Brite > Unclassified: metabolism > Enzymes with EC numbers
Enzymes > 2. Transferases > 2.7  Transferring phosphorus-containing groups > 2.7.7  Nucleotidyltransferases > 2.7.7.52  RNA uridylyltransferase

## Genes in model organisms
Homo sapiens (human): TUT4, TUT7
Mus musculus (house mouse): Tut7, Tut4
Rattus norvegicus (rat): Tut4, Tut7
Danio rerio (zebrafish): tut4, tut7
Schizosaccharomyces pombe (fission yeast): cid1

## Cross-references
GO: 0050265

## References
Heo I et al. TUT4 in concert with Lin28 suppresses microRNA biogenesis through pre-microRNA uridylation. Cell 138:696-708 (2009) doi:10.1016/j.cell.2009.08.002
